2-Methyl-1-hydroxypropyl-TPP (cpd14700) in ModelSEED biochemistry

formula C16H25N4O8P2S, charge -1, mass 495.0; SMILES Cc1ncc(C[n+]2c(C(O)C(C)C)sc(CCOP(=O)([O-])OP(=O)([O-])O)c2C)c(N)n1; InChIKey SSYCSHKTIOHFEZ-UHFFFAOYSA-M

Synonyms: 2-Methyl-1-hydroxypropyl-ThPP

KEGG C15976; BiGG 2mhop

Formed in:
- TPP + H+ + 3-Methyl-2-oxobutanoate <=> CO2 + 2-Methyl-1-hydroxypropyl-TPP (rxn07430, EC 1.2.4.4)
Consumed in:
- Lipoamide + 2-Methyl-1-hydroxypropyl-TPP <=> TPP + S-(2-Methylpropionyl)-dihydrolipoamide (rxn07431, EC 1.2.4.4)
- 2-Methyl-1-hydroxypropyl-TPP + Enzyme N6-(lipoyl)lysine <=> TPP + [Dihydrolipoyllysine-residue (2-methylpropanoyl)transferase] S-(2-methylpropanoyl)dihydrolipoyllysine (rxn39826)